Candidate Homo sapiens genes, from OCR of the figure and alias matching: TLR8, TLR7, NFKB1, TLR9, GSK3B, TLR2, TLR5, TLR6, TLR1, TNF, GSK3A, TLR3, TLR4, TLR10

Caption: Mechanism of post-operative neuroinflammation.DAMPs and PAMPs activate the downstream pathway involved in inducing the production of TNFα, as well as other proinflammatory mediators via NF-κB. This causes the loss of blood-brain barrier (BBB) integrity, due to endothelial dysfunction occurs and increased permeability of the BBB. As a result, there is a recruitment of circulating lymphocytes into the neuronal tissue, and microglia and astrocytes are activated. Cytokines induce the synthesis and release of NO via inducible nitric oxide synthase from the activated microglia and astrocytes. Also, cytokines cause an increase in intracellular Ca2+. In addition, GSK-3 dysfunction occurs in neuroinflammation, which potentiates microglial activation and migration and stimulates cells to produce NO and TNFα via NF-κB activation. Subsequently, neuroinflammation leads to neuronal apoptosis, reduced hippocampal neurogenesis, impaired synaptic plasticity and a loss of synaptic connections. All of this, in turn, leads to neurodegenerative conditions such as post-operative cognitive dysfunction and increased risk of Alzheimer's disease. BBB, blood brain barrier. DAMP, danger associated molecular pattern. GSK-3, Glycogen synthase kinase-3. iNOS, inducible nitric oxide synthase. NO, nitric oxide. TLR, toll like receptor.
Paper: Surgery, neuroinflammation and cognitive impairment. Azeem Alam, et al. EBioMedicine. 2018 Nov;37:547-556. PMC6284418, F2
Pathway figure: Mechanism of post-operative neuroinflammation.DAMPs and PAMPs activate the downstream pathway involved in inducing the production of TNFA, as well as other proinflammatory mediators via NFKB
